UMP biosynthesis via salvage pathway in Mycoplasmopsis pulmonis (strain UAB CTIP) (Mycoplasma pulmonis)

Class: Pyrimidine metabolism

Sub-pathway: UMP from uracil
Step 1 of 1: Uracil phosphoribosyltransferase, gene upp (MYPU_3150), UniProt Q98QP6, EC 2.4.2.9
  UMP + diphosphate = 5-phospho-alpha-D-ribose 1-diphosphate + uracil [RHEA:13017]
  Cofactors: Mg(2+)
  Regulation: Allosterically activated by GTP.
  Evidence for the pathway: by sequence model
